Text mining of the figure suggests these Mus musculus genes: Smad7, Smad2, Smad3, Smad4

Caption: hFSSC secretome reduced liver fibrosis by regulating the TGF-β/Smad signaling pathway. hFSSC secretome inhibited TGF-β1expression and activated Smad7 expression which are activated by the binding of the TGF-β super family to the cell surface receptors. TGF-β1-mediated tissue fibrosis via Smad2/Smad3 which the two major downstream regulator, while Smad7 serves as a negative feedback regulator of TGF-β1/Smad pathway, thereby protecting against TGF-β1-mediated fibrosis. Furthermore, hFSSC secretome decreased the collagen I expression, thereby reducing liver fibrosis
Paper: The anti-fibrotic effect of human fetal skin-derived stem cell secretome on the liver fibrosis. Xia Yao, et al. Stem Cell Res Ther. 2020;11:379. PMC7650526, F6
Pathway figure: hFSSC secretome reduced liver fibrosis by regulating the TGFB/Smad signaling pathway
